Isoniazid
Danio rerio, Comparative Toxicogenomics Database, MeSH D007538

Isoniazid results in increased expression of mRNA:
- cyp3c1, gstp1.1 (PMID 28139008)

Isoniazid results in decreased expression of mRNA:
- fabp10a, sod1 (PMID 28139008)

Interactions in context:
- Isoniazid inhibits the reaction [lipopolysaccharide, E coli O55-B5 results in increased expression of IL1B mRNA] (PMID 31857089)
- Isoniazid inhibits the reaction [lipopolysaccharide, E coli O55-B5 results in increased expression of JUN mRNA] (PMID 31857089)
- Isoniazid inhibits the reaction [lipopolysaccharide, E coli O55-B5 results in increased expression of NFKB2 mRNA] (PMID 31857089)
- Isoniazid inhibits the reaction [lipopolysaccharide, E coli O55-B5 results in increased expression of NFKBIAA mRNA] (PMID 31857089)
- Isoniazid inhibits the reaction [lipopolysaccharide, E coli O55-B5 results in decreased expression of PPARG mRNA] (PMID 31857089)
- Isoniazid affects the reaction [lipopolysaccharide, E coli O55-B5 results in increased expression of PTGS2 mRNA] (PMID 31857089)
- Isoniazid inhibits the reaction [lipopolysaccharide, E coli O55-B5 results in increased expression of TGFB1A mRNA] (PMID 31857089)
- Isoniazid inhibits the reaction [lipopolysaccharide, E coli O55-B5 results in increased expression of TNF mRNA] (PMID 31857089)

Effects on cell and tissue processes:
- Isoniazid affects animal organ morphogenesis, in Embryo, Nonmammalian, Brain (PMID 28139008)
- Isoniazid affects animal organ morphogenesis, in Embryo, Nonmammalian, Somites (PMID 28139008)
- Isoniazid affects animal organ morphogenesis, in Embryo, Nonmammalian, Notochord (PMID 28139008)
- Isoniazid affects animal organ morphogenesis, in Embryo, Nonmammalian, Tail (PMID 28139008)
- Isoniazid affects animal organ morphogenesis, in Embryo, Nonmammalian, Jaw (PMID 28139008)
- Isoniazid affects animal organ morphogenesis, in Embryo, Nonmammalian, Spine (PMID 28139008)
- Isoniazid affects animal organ morphogenesis, in Embryo, Nonmammalian, Face (PMID 28139008)
- [Isoniazid affects animal organ morphogenesis] which affects swim bladder morphogenesis, in Embryo, Nonmammalian (PMID 28139008)
- Isoniazid inhibits the reaction [Copper Sulfate results in increased cell migration], in Lateral Line System (PMID 31857089)
- Isoniazid inhibits the reaction [[Copper Sulfate results in increased inflammatory response] which results in increased cell migration], in Lateral Line System (PMID 31857089)
- Isoniazid inhibits the reaction [lipopolysaccharide, E coli O55-B5 results in increased cell migration], in Lateral Line System (PMID 31857089)
- Isoniazid inhibits the reaction [[lipopolysaccharide, E coli O55-B5 results in increased inflammatory response] which results in increased cell migration], in Lateral Line System (PMID 31857089)
- Isoniazid affects embryonic digestive tract development, in Embryo, Nonmammalian, Intestines (PMID 28139008)
- Isoniazid results in decreased hatching, in Embryo, Nonmammalian (PMID 28139008)
- Isoniazid inhibits the reaction [Copper Sulfate results in increased inflammatory response], in Lateral Line System (PMID 31857089)
- Isoniazid inhibits the reaction [lipopolysaccharide, E coli O55-B5 results in increased inflammatory response], in Lateral Line System (PMID 31857089)
- Isoniazid results in decreased locomotion involved in locomotory behavior, in Embryo, Nonmammalian (PMID 28139008)
- Isoniazid inhibits the reaction [lipopolysaccharide, E coli O55-B5 results in increased macrophage migration], in Tail (PMID 31857089)
- Isoniazid inhibits the reaction [lipopolysaccharide, E coli O55-B5 results in increased neutrophil migration], in Tail (PMID 31857089)
- Isoniazid inhibits the reaction [lipopolysaccharide, E coli O55-B5 results in increased reactive oxygen species biosynthetic process], in Embryo, Nonmammalian (PMID 31857089)
- Isoniazid results in increased reactive oxygen species biosynthetic process, in Embryo, Nonmammalian (PMID 28139008)
- [Isoniazid results in increased reactive oxygen species biosynthetic process] which results in increased abundance of Malondialdehyde, in Embryo, Nonmammalian (PMID 28139008)
- Isoniazid results in decreased superoxide dismutase activity, in Embryo, Nonmammalian (PMID 28139008)
- Isoniazid affects swim bladder morphogenesis, in Embryo, Nonmammalian (PMID 28139008)
- Isoniazid results in increased vacuole organization, in Embryo, Nonmammalian, Hepatocytes (PMID 28139008)
- Isoniazid affects vitellogenesis, in Embryo, Nonmammalian (PMID 28139008)
